# Potassium cresolsulphonate (JAN)
KEGG drug D04339
Also called: Potassium cresolsulfonate

Properties
  Formula: C7H7KO4S
  Exact mass: 225.9702
  Mol weight: 226.29

Efficacy
  Bronchodilator, Expectorant

Classification
  Risk category of Japanese OTC drugs > Second-class OTC drugs > Inorganic and organic chemicals > Cresolsulphonate

Comment
  Component of Medicon (TN)
  Product (mixture): D04340<JP>

Cross-references
  PubChem: 17398061
